A biochemical reaction

[Equation]
UDP-glucose + Genistein <=> UDP + Genistin

[Compounds]
  UDP (C00015, C9H14N2O12P2)
  UDP-glucose (C00029, C15H24N2O17P2)
  Genistein (C06563, C15H10O5)
  Genistin (C09126, C21H20O10)

[Substrate-product pairs]
  UDP / UDP-glucose (RC00005)
  Genistein / Genistin (RC00171)

[Pathways]
  Isoflavonoid biosynthesis (map00943)

The reaction described above: UDP-glucose:isoflavone 7-O-beta-D-glucosyltransferase
KEGG reaction R02932

[Enzymes]
  isoflavone 7-O-glucosyltransferase (EC 2.4.1.170)

[Orthologs]
  isoflavone 7-O-glucosyltransferase (IF7GT, K13263)

[Cross-references]
  RHEA: 56059
